D-xylose 1-dehydrogenase (NADP+, D-xylono-1,5-lactone-forming)
KEGG ortholog K14273
Symbol: xdh
EC: 1.1.1.179

[Reactions catalysed]
- D-Xylose + NAD+ <=> D-Xylonolactone + NADH + H+ (R01429)
- D-Xylose + NADP+ <=> D-Xylonolactone + NADPH + H+ (R01430)

[Pathways]
- Pentose and glucuronate interconversions (map00040)
- Metabolic pathways (map01100)

[Functional classification]
- Enzymes > 1. Oxidoreductases > 1.1  Acting on the CH-OH group of donors > 1.1.1  With NAD+ or NADP+ as acceptor > 1.1.1.179  D-xylose 1-dehydrogenase (NADP+, D-xylono-1,5-lactone-forming)

[Cross-references]
- COG: COG0673
- GO: 0047837

[References]
- Johnsen U et al. D-xylose degradation pathway in the halophilic archaeon Haloferax volcanii. J Biol Chem 284:27290-303 (2009) doi:10.1074/jbc.M109.003814
